A mathematical model

94. CaTGate_h_smoothdistdenshort: (nothing) => hCaT_smDshortM [smDshortM]
   rate = (1000.0 * stim * (hCaT_infin - hCaT_smDshortM) / tau_hCaT)
   with hCaT_infin = (alpha_hCaT / (alpha_hCaT + beta_hCaT)) molecules.um-2, tau_hCaT = (1.0 / (q10 * (alpha_hCaT + beta_hCaT))) molecules.um-2.s-1, beta_hCaT = (E / (F + exp(((G + Voltage_smDshortM) / H)))), H = -10 1, G = 50 1, F = 1 1, E = 0.19, alpha_hCaT = (A / (B + exp(((C + Voltage_smDshortM) / D)))), D = 8 1, C = 40 1, B = 1 1, A = 0.0025
   in smDshortM
95. K23Gate_z_IO6spM: (nothing) => zK23_IO6spM [IO6spM]
   modifier: Ca_shell_IO6sp [IO6sp]
   rate = (1000.0 * stim * (zK23_infin - zK23_IO6spM) / tau_zK23)
   with zK23_infin = (1.0 / (1.0 + alpha_zK23)) molecules.um-2, alpha_zK23 = (20.0 / Ca_shell_IO6sp) 1.0E-12 m2.item-1
   in IO6spM
96. CGB_deg_adjacent_dendrite: CGB_adjacent_dendrite [adjacent dendrite] => (nothing)
   modifier: CGB_spine [spine]
   rate = (biochemOn * ((D * (rneck ^ 2.0) * (CGB_adjacent_dendrite - CGB_spine) / lneck / (r_d ^ 2.0) / l_star) + (D * (CGB_adjacent_dendrite - CGB_F) / l_star / lc)))
   with D = 15 um2.s-1, CGB_F = 0.90382 uM
   in adjacent dendrite
97. KMGate_m_IO1smM: (nothing) => mKM_IO1smM [IO1smM]
   rate = (scaleGate * stim * (mKM_infin - mKM_IO1smM) / tau_mKM)
   with mKM_infin = (1.0 / (1.0 + exp( - (0.1 * (35.0 + Voltage_IO1smM))))) molecules.um-2, tau_mKM = (200.0 / (3.3 * q10 * (exp((0.025 * (35.0 + Voltage_IO1smM))) + exp( - (0.05 * (35.0 + Voltage_IO1smM)))))) molecules.um-2.s-1
   in IO1smM
98. KhhGate_m_IO6spM: (nothing) => mKhh_IO6spM [IO6spM]
   rate = (1000.0 * stim * (mKhh_infin - mKhh_IO6spM) / tau_mKhh)
   with tau_mKhh = (1.0 / (q10 * (alpha_mKhh + beta_mKhh))) molecules.um-2.s-1, mKhh_infin = (alpha_mKhh / (alpha_mKhh + beta_mKhh)) molecules.um-2, beta_mKhh = (0.125 * exp( - (0.0125 * (65.0 + Voltage_IO6spM)))), alpha_mKhh = (0.01 * ((10.0 * (abs( - (0.1 * (55.0 + Voltage_IO6spM))) < 1.0E-6) * (1.0 + (0.05 * (55.0 + Voltage_IO6spM)))) - ((abs( - (0.1 * (55.0 + Voltage_IO6spM))) > 1.0E-6) * (55.0 + Voltage_IO6spM) / ( - 1.0 + exp( - (0.1 * (55.0 + Voltage_IO6spM)))))))
   in IO6spM
99. IP3_degr2_adjacent_dendrite: IP3_adjacent_dendrite [adjacent dendrite] => (nothing)
   rate = (biochemOn * Kdegr * (IP3_adjacent_dendrite - IP3_adjacent_dendriteD))
   with IP3_adjacent_dendriteD = 0.16 uM, Kdegr = 0.14 s-1
   in adjacent dendrite
100. K23Gate_z_spinydistden: (nothing) => zK23_spDM [spDM]
   modifiers: Ca_shell_spiny_distal_dendrite [spiny distal dendrite], Ca_spiny_distal_dendrite [spiny distal dendrite]
   rate = (1000.0 * stim * (zK23_infin - zK23_spDM) / tau_zK23)
   with zK23_infin = (1.0 / (1.0 + alpha_zK23)) molecules.um-2, alpha_zK23 = (20.0 / (Ca_shell_spiny_distal_dendrite + Ca_spiny_distal_dendrite - Ca_basal)) 1.0E-12 m2.item-1
   in spDM
101. KDGate_m_IO4spM: (nothing) => mKD_IO4spM [IO4spM]
   rate = (1000.0 * stim * (mKD_infin - mKD_IO4spM) / tau_mKD)
   with mKD_infin = (alpha_mKD / (alpha_mKD + beta_mKD)) molecules.um-2, tau_mKD = (10.0 / (q10 * (alpha_mKD + beta_mKD))) molecules.um-2.s-1, beta_mKD = (E / (F + exp(((G + Voltage_IO4spM) / H)))), H = 14.5 1, G = 99 1, F = 1 1, E = 35, alpha_mKD = (A / (B + exp(((C + Voltage_IO4spM) / D)))), D = -12.5 1, C = 17 1, B = 1 1, A = 8.5
   in IO4spM
102. CaTGate_h_IO4smM: (nothing) => hCaT_IO4smM [IO4smM]
   rate = (1000.0 * stim * (hCaT_infin - hCaT_IO4smM) / tau_hCaT)
   with hCaT_infin = (alpha_hCaT / (alpha_hCaT + beta_hCaT)) molecules.um-2, tau_hCaT = (1.0 / (q10 * (alpha_hCaT + beta_hCaT))) molecules.um-2.s-1, beta_hCaT = (E / (F + exp(((G + Voltage_IO4smM) / H)))), H = -10 1, G = 50 1, F = 1 1, E = 0.19, alpha_hCaT = (A / (B + exp(((C + Voltage_IO4smM) / D)))), D = 8 1, C = 40 1, B = 1 1, A = 0.0025
   in IO4smM
103. D28kB_d: D28kB_spine [spine] => (nothing)
   modifier: D28kB_adjacent_dendrite [adjacent dendrite]
   rate = (0.75 * spineBiochemon * D * (D28kB_spine - D28kB_adjacent_dendrite) * (rneck ^ 2.0) / lneck / (rspine ^ 3.0))
   with D = 28 um2.s-1
   in spine
104. KhhGate_m_IO1smM: (nothing) => mKhh_IO1smM [IO1smM]
   rate = (scaleGate * stim * (mKhh_infin - mKhh_IO1smM) / tau_mKhh)
   with tau_mKhh = (1.0 / (q10 * (alpha_mKhh + beta_mKhh))) molecules.um-2.s-1, mKhh_infin = (alpha_mKhh / (alpha_mKhh + beta_mKhh)) molecules.um-2, beta_mKhh = (0.125 * exp( - (0.0125 * (65.0 + Voltage_IO1smM)))), alpha_mKhh = (0.01 * ((10.0 * (abs( - (0.1 * (55.0 + Voltage_IO1smM))) < 1.0E-6) * (1.0 + (0.05 * (55.0 + Voltage_IO1smM)))) - ((abs( - (0.1 * (55.0 + Voltage_IO1smM))) > 1.0E-6) * (55.0 + Voltage_IO1smM) / ( - 1.0 + exp( - (0.1 * (55.0 + Voltage_IO1smM)))))))
   in IO1smM
105. KAGate_m_IO2spM: (nothing) => mKA_IO2spM [IO2spM]
   rate = (scaleGate * stim * (mKA_infin - mKA_IO2spM) / tau_mKA)
   with mKA_infin = (alpha_mKA / (alpha_mKA + beta_mKA)) molecules.um-2, tau_mKA = (1.0 / (q10 * (alpha_mKA + beta_mKA))) molecules.um-2.s-1, beta_mKA = (E / (F + exp(((G + Voltage_IO2spM) / H)))), H = 4 1, G = 30 1, F = 1 1, E = 0.49, alpha_mKA = (A / (B + exp(((C + Voltage_IO2spM) / D)))), D = -12 1, C = 27 1, B = 1 1, A = 1.4
   in IO2spM
106. PA_deg_adjacent_dendrite: PA_adjacent_dendrite [adjacent dendrite] => (nothing)
   modifier: PA_spine [spine]
   rate = (biochemOn * ((D * (rneck ^ 2.0) * (PA_adjacent_dendrite - PA_spine) / lneck / (r_d ^ 2.0) / l_star) + (D * (PA_adjacent_dendrite - PA_F) / l_star / lc)))
   with D = 43 um2.s-1, PA_F = 3.20298 uM
   in adjacent dendrite
107. CaEGate_m_IO2spM: (nothing) => mCaE_IO2spM [IO2spM]
   rate = (scaleGate * stim * (mCaE_infin - mCaE_IO2spM) / tau_mCaE)
   with mCaE_infin = (alpha_mCaE / (alpha_mCaE + beta_mCaE)) molecules.um-2, tau_mCaE = (4.0 / (q10 * (alpha_mCaE + beta_mCaE))) molecules.um-2.s-1, beta_mCaE = (E / (F + exp(((G + Voltage_IO2spM) / H)))), H = 4 1, G = 26 1, F = 1 1, E = 0.18, alpha_mCaE = (A / (B + exp(((C + Voltage_IO2spM) / D)))), D = -8 1, C = 7 1, B = 1 1, A = 2.6
   in IO2spM
108. KC3Gate_m_smoothdistdenlong: (nothing) => mKC3_smDlongM [smDlongM]
   rate = (1000.0 * stim * (mKC3_infin - mKC3_smDlongM) / tau_mKC3)
   with mKC3_infin = (7.5 / (7.5 + beta_mKC3)) molecules.um-2, tau_mKC3 = (1.0 / (7.5 + beta_mKC3)) molecules.um-2.s-1, beta_mKC3 = (E / (F + exp(((G + Voltage_smDlongM) / H)))) 1.0E-12 m2.item-1, H = 14.9 1, G = -35 1, F = 0 1, E = 0.11 1.0E-12 m2.s.item-1
   in smDlongM
109. K23Gate_m_IO5spM: (nothing) => mK23_IO5spM [IO5spM]
   rate = (1000.0 * stim * (mK23_infin - mK23_IO5spM) / tau_mK23)
   with mK23_infin = (25.0 / (25.0 + beta_mK23)), tau_mK23 = (1.0 / (25.0 + beta_mK23)), beta_mK23 = (E / (F + exp(((G + Voltage_IO5spM) / H)))), H = 10 1, G = 5 1, F = 0 1, E = 0.075 1.0E-12 m2.s.item-1
   in IO5spM
110. KDGate_h_spine: (nothing) => hKD_SM [SM]
   rate = (1000.0 * spineElectrophysiolon * stim * (hKD_infin - hKD_SM) / tau_hKD)
   with hKD_infin = (alpha_hKD / (alpha_hKD + beta_hKD)) molecules.um-2, tau_hKD = (1.0 / (1.6 * q10 * (alpha_hKD + beta_hKD))) molecules.um-2.s-1, beta_hKD = (E / (F + exp(((G + v_SM) / H)))), H = -8 1, G = 83 1, F = 1 1, E = 0.0055, alpha_hKD = (A / (B + exp(((C + v_SM) / D)))), D = 8 1, C = 89 1, B = 1 1, A = 0.0015
   in SM
111. KDGate_m_spinydistden: (nothing) => mKD_spDM [spDM]
   rate = (1000.0 * stim * (mKD_infin - mKD_spDM) / tau_mKD)
   with mKD_infin = (alpha_mKD / (alpha_mKD + beta_mKD)) molecules.um-2, tau_mKD = (10.0 / (q10 * (alpha_mKD + beta_mKD))) molecules.um-2.s-1, beta_mKD = (E / (F + exp(((G + v_spinyDM) / H)))), H = 14.5 1, G = 99 1, F = 1 1, E = 35, alpha_mKD = (A / (B + exp(((C + v_spinyDM) / D)))), v_spinyDM = Voltage_spDM mV, D = -12.5 1, C = 17 1, B = 1 1, A = 8.5
   in spDM
112. K23Gate_z_IO3smM: (nothing) => zK23_IO3smM [IO3smM]
   modifier: Ca_shell_IO3sm [IO3sm]
   rate = (1000.0 * stim * (zK23_infin - zK23_IO3smM) / tau_zK23)
   with zK23_infin = (1.0 / (1.0 + alpha_zK23)) molecules.um-2, alpha_zK23 = (20.0 / Ca_shell_IO3sm) 1.0E-12 m2.item-1
   in IO3smM
113. KAGate_h_IO3smM: (nothing) => hKA_IO3smM [IO3smM]
   rate = (1000.0 * stim * (hKA_infin - hKA_IO3smM) / tau_hKA)
   with tau_hKA = (1.0 / (q10 * (alpha_hKA + beta_hKA))) molecules.um-2.s-1, hKA_infin = (alpha_hKA / (alpha_hKA + beta_hKA)) molecules.um-2, beta_hKA = (E / (F + exp(((G + Voltage_IO3smM) / H)))), H = -10 1, G = 13 1, F = 1 1, E = 1.3, alpha_hKA = (A / (B + exp(((C + Voltage_IO3smM) / D)))), D = 8 1, C = 50 1, B = 1 1, A = 0.0175
   in IO3smM
114. CaP2Gate_m_IO2spM: (nothing) => mCaP2_IO2spM [IO2spM]
   rate = (scaleGate * stim * (mCaP2_infin - mCaP2_IO2spM) / tau_mCaP2)
   with mCaP2_infin = (alpha_mCaP2 / (alpha_mCaP2 + beta_mCaP2)) molecules.um-2, tau_mCaP2 = (1.0 / (q10 * (alpha_mCaP2 + beta_mCaP2))) molecules.um-2.s-1, beta_mCaP2 = (E / (F + exp(((G + Voltage_IO2spM) / H)))), H = 14.5 1, G = 74 1, F = 1 1, E = 35, alpha_mCaP2 = (A / (B + exp(((C + Voltage_IO2spM) / D)))), D = -12.5 1, C = -8 1, B = 1 1, A = 8.5
   in IO2spM
115. KAGate_h_maindend: (nothing) => hKA_MM [MM]
   rate = (1000.0 * stim * (hKA_infin - hKA_MM) / tau_hKA)
   with tau_hKA = (1.0 / (q10 * (alpha_hKA + beta_hKA))), hKA_infin = (alpha_hKA / (alpha_hKA + beta_hKA)) molecules.um-2, beta_hKA = (E / (F + exp(((G + v_MM) / H)))), H = -10 1, G = 13 1, F = 1 1, E = 1.3, alpha_hKA = (A / (B + exp(((C + v_MM) / D)))), D = 8 1, C = 50 1, B = 1 1, A = 0.0175
   in MM
116. KhhGate_m_IO2smM: (nothing) => mKhh_IO2smM [IO2smM]
   rate = (scaleGate * stim * (mKhh_infin - mKhh_IO2smM) / tau_mKhh)
   with tau_mKhh = (1.0 / (q10 * (alpha_mKhh + beta_mKhh))) molecules.um-2.s-1, mKhh_infin = (alpha_mKhh / (alpha_mKhh + beta_mKhh)) molecules.um-2, beta_mKhh = (0.125 * exp( - (0.0125 * (65.0 + Voltage_IO2smM)))), alpha_mKhh = (0.01 * ((10.0 * (abs( - (0.1 * (55.0 + Voltage_IO2smM))) < 1.0E-6) * (1.0 + (0.05 * (55.0 + Voltage_IO2smM)))) - ((abs( - (0.1 * (55.0 + Voltage_IO2smM))) > 1.0E-6) * (55.0 + Voltage_IO2smM) / ( - 1.0 + exp( - (0.1 * (55.0 + Voltage_IO2smM)))))))
   in IO2smM
117. K23Gate_m_smoothdistdenshort: (nothing) => mK23_smDshortM [smDshortM]
   rate = (1000.0 * stim * (mK23_infin - mK23_smDshortM) / tau_mK23)
   with mK23_infin = (25.0 / (25.0 + beta_mK23)), tau_mK23 = (1.0 / (25.0 + beta_mK23)), beta_mK23 = (E / (F + exp(((G + Voltage_smDshortM) / H)))), H = 10 1, G = 5 1, F = 0 1, E = 0.075 1.0E-12 m2.s.item-1
   in smDshortM
118. CaTGate_m_smoothdistdenshort: (nothing) => mCaT_smDshortM [smDshortM]
   rate = (1000.0 * stim * (mCaT_infin - mCaT_smDshortM) / tau_mCaT)
   with mCaT_infin = (alpha_mCaT / (alpha_mCaT + beta_mCaT)) molecules.um-2, tau_mCaT = (1.0 / (q10 * (alpha_mCaT + beta_mCaT))) molecules.um-2.s-1, alpha_mCaT = (A / (B + exp(((C + Voltage_smDshortM) / D)))), D = -8 1, C = 21 1, B = 1 1, A = 2.6, beta_mCaT = (E / (F + exp(((G + Voltage_smDshortM) / H)))), H = 4 1, G = 40 1, F = 1 1, E = 0.18
   in smDshortM
119. D28kB_deg_adjacent_dendrite: D28kB_adjacent_dendrite [adjacent dendrite] => (nothing)
   modifier: D28kB_spine [spine]
   rate = (biochemOn * ((D * (rneck ^ 2.0) * (D28kB_adjacent_dendrite - D28kB_spine) / lneck / (r_d ^ 2.0) / l_star) + (D * (D28kB_adjacent_dendrite - D28kB_F) / l_star / lc)))
   with D = 28 um2.s-1, D28kB_F = 4.16951 uM
   in adjacent dendrite
120. CaTGate_m_IO3smM: (nothing) => mCaT_IO3smM [IO3smM]
   rate = (1000.0 * stim * (mCaT_infin - mCaT_IO3smM) / tau_mCaT)
   with mCaT_infin = (alpha_mCaT / (alpha_mCaT + beta_mCaT)) molecules.um-2, tau_mCaT = (1.0 / (q10 * (alpha_mCaT + beta_mCaT))) molecules.um-2.s-1, alpha_mCaT = (A / (B + exp(((C + Voltage_IO3smM) / D)))), D = -8 1, C = 21 1, B = 1 1, A = 2.6, beta_mCaT = (E / (F + exp(((G + Voltage_IO3smM) / H)))), H = 4 1, G = 40 1, F = 1 1, E = 0.18
   in IO3smM
121. KC3Gate_z_IO4spM: (nothing) => zKC3_IO4spM [IO4spM]
   modifier: Ca_shell_IO4sp [IO4sp]
   rate = (1000.0 * stim * (zKC3_infin - zKC3_IO4spM) / tau_zKC3)
   with zKC3_infin = (1.0 / (1.0 + alpha_zKC3)) molecules.um-2, alpha_zKC3 = (400.0 / Ca_shell_IO4sp) 1.0E-12 m2.item-1
   in IO4spM
122. KC3Gate_m_IO4spM: (nothing) => mKC3_IO4spM [IO4spM]
   rate = (1000.0 * stim * (mKC3_infin - mKC3_IO4spM) / tau_mKC3)
   with mKC3_infin = (7.5 / (7.5 + beta_mKC3)) molecules.um-2, tau_mKC3 = (1.0 / (7.5 + beta_mKC3)) molecules.um-2.s-1, beta_mKC3 = (E / (F + exp(((G + Voltage_IO4spM) / H)))) 1.0E-12 m2.item-1, H = 14.9 1, G = -35 1, F = 0 1, E = 0.11 1.0E-12 m2.s.item-1
   in IO4spM
123. drive_pump_spine: (nothing) => Ca_shell_spine [spine]
   rate = (pumpon * drive_pump)
   with drive_pump = - (Ca_shell_spine * kt / (Ca_shell_spine + kd)) uM.s-1, pumpon = 1 1
   in spine
124. CalciumBuffering_UC1: (nothing) => Ca_shell_IO4sm [IO4sm]
   rate = (bufferon * (Ca_inf - Ca_shell_IO4sm) / taur)
   in IO4sm
125. KhhGate_m_smoothdistdenshort: (nothing) => mKhh_smDshortM [smDshortM]
   rate = (1000.0 * stim * (mKhh_infin - mKhh_smDshortM) / tau_mKhh)
   with tau_mKhh = (1.0 / (q10 * (alpha_mKhh + beta_mKhh))) molecules.um-2.s-1, mKhh_infin = (alpha_mKhh / (alpha_mKhh + beta_mKhh)) molecules.um-2, beta_mKhh = (0.125 * exp( - (0.0125 * (65.0 + Voltage_smDshortM)))), alpha_mKhh = (0.01 * ((10.0 * (abs( - (0.1 * (55.0 + Voltage_smDshortM))) < 1.0E-6) * (1.0 + (0.05 * (55.0 + Voltage_smDshortM)))) - ((abs( - (0.1 * (55.0 + Voltage_smDshortM))) > 1.0E-6) * (55.0 + Voltage_smDshortM) / ( - 1.0 + exp( - (0.1 * (55.0 + Voltage_smDshortM)))))))
   in smDshortM
126. reaction1: h_D_ER_AM [ER_AM] => (nothing)
   modifier: Ca_adjacent_dendrite [adjacent dendrite]
   rate = - (biochemOn * (Kinh - ((Ca_adjacent_dendrite + Kinh) * h_D_ER_AM)) * Kon)
   with Kinh = 0.2 uM, Kon = 2.7 molecules.um-2.uM-1.s-1
   in ER_AM
127. KAGate_m_smoothdistdenshort: (nothing) => mKA_smDshortM [smDshortM]
   rate = (1000.0 * stim * (mKA_infin - mKA_smDshortM) / tau_mKA)
   with mKA_infin = (alpha_mKA / (alpha_mKA + beta_mKA)) molecules.um-2, tau_mKA = (1.0 / (q10 * (alpha_mKA + beta_mKA))), beta_mKA = (E / (F + exp(((G + Voltage_smDshortM) / H)))), H = 4 1, G = 30 1, F = 1 1, E = 0.49, alpha_mKA = (A / (B + exp(((C + Voltage_smDshortM) / D)))), D = -12 1, C = 27 1, B = 1 1, A = 1.4
   in smDshortM
128. CaTGate_m_spine: (nothing) => mCaT_SM [SM]
   rate = (1000.0 * spineElectrophysiolon * stim * (mCaT_infin - mCaT_SM) / tau_mCaT)
   with mCaT_infin = (alpha_mCaT / (alpha_mCaT + beta_mCaT)) molecules.um-2, tau_mCaT = (1.0 / (q10 * (alpha_mCaT + beta_mCaT))) molecules.um-2.s-1, alpha_mCaT = (A / (B + exp(((C + v_SM) / D)))), D = -8 1, C = 21 1, B = 1 1, A = 2.6, beta_mCaT = (E / (F + exp(((G + v_SM) / H)))), H = 4 1, G = 40 1, F = 1 1, E = 0.18
   in SM
129. CaTGate_h_IO2smM: (nothing) => hCaT_IO2smM [IO2smM]
   rate = (scaleGate * stim * (hCaT_infin - hCaT_IO2smM) / tau_hCaT)
   with hCaT_infin = (alpha_hCaT / (alpha_hCaT + beta_hCaT)) molecules.um-2, tau_hCaT = (1.0 / (q10 * (alpha_hCaT + beta_hCaT))) molecules.um-2.s-1, beta_hCaT = (E / (F + exp(((G + Voltage_IO2smM) / H)))), H = -10 1, G = 50 1, F = 1 1, E = 0.19, alpha_hCaT = (A / (B + exp(((C + Voltage_IO2smM) / D)))), D = 8 1, C = 40 1, B = 1 1, A = 0.0025
   in IO2smM
130. KC3Gate_z_spinydistden: (nothing) => zKC3_spDM [spDM]
   modifiers: Ca_shell_spiny_distal_dendrite [spiny distal dendrite], Ca_spiny_distal_dendrite [spiny distal dendrite]
   rate = (1000.0 * stim * (zKC3_infin - zKC3_spDM) / tau_zKC3)
   with zKC3_infin = (1.0 / (1.0 + alpha_zKC3)) molecules.um-2, alpha_zKC3 = (400.0 / (Ca_shell_spiny_distal_dendrite + Ca_spiny_distal_dendrite - Ca_basal)) 1.0E-12 m2.item-1
   in spDM
131. KDGate_h_IO4smM: (nothing) => hKD_IO4smM [IO4smM]
   rate = (1000.0 * stim * (hKD_infin - hKD_IO4smM) / tau_hKD)
   with hKD_infin = (alpha_hKD / (alpha_hKD + beta_hKD)) molecules.um-2, tau_hKD = (1.0 / (1.6 * q10 * (alpha_hKD + beta_hKD))) molecules.um-2.s-1, beta_hKD = (E / (F + exp(((G + Voltage_IO4smM) / H)))), H = -8 1, G = 83 1, F = 1 1, E = 0.0055, alpha_hKD = (A / (B + exp(((C + Voltage_IO4smM) / D)))), D = 8 1, C = 89 1, B = 1 1, A = 0.0015
   in IO4smM
132. CaP2Gate_m_IO6spM: (nothing) => mCaP2_IO6spM [IO6spM]
   rate = (1000.0 * stim * (mCaP2_infin - mCaP2_IO6spM) / tau_mCaP2)
   with mCaP2_infin = (alpha_mCaP2 / (alpha_mCaP2 + beta_mCaP2)) molecules.um-2, tau_mCaP2 = (1.0 / (q10 * (alpha_mCaP2 + beta_mCaP2))) molecules.um-2.s-1, beta_mCaP2 = (E / (F + exp(((G + Voltage_IO6spM) / H)))), H = 14.5 1, G = 74 1, F = 1 1, E = 35, alpha_mCaP2 = (A / (B + exp(((C + Voltage_IO6spM) / D)))), D = -12.5 1, C = -8 1, B = 1 1, A = 8.5
   in IO6spM
133. CaTGate_m_IO5spM: (nothing) => mCaT_IO5spM [IO5spM]
   rate = (1000.0 * stim * (mCaT_infin - mCaT_IO5spM) / tau_mCaT)
   with mCaT_infin = (alpha_mCaT / (alpha_mCaT + beta_mCaT)) molecules.um-2, tau_mCaT = (1.0 / (q10 * (alpha_mCaT + beta_mCaT))) molecules.um-2.s-1, alpha_mCaT = (A / (B + exp(((C + Voltage_IO5spM) / D)))), D = -8 1, C = 21 1, B = 1 1, A = 2.6, beta_mCaT = (E / (F + exp(((G + Voltage_IO5spM) / H)))), H = 4 1, G = 40 1, F = 1 1, E = 0.18
   in IO5spM
134. CaTGate_h_IO4spM: (nothing) => hCaT_IO4spM [IO4spM]
   rate = (1000.0 * stim * (hCaT_infin - hCaT_IO4spM) / tau_hCaT)
   with hCaT_infin = (alpha_hCaT / (alpha_hCaT + beta_hCaT)) molecules.um-2, tau_hCaT = (1.0 / (q10 * (alpha_hCaT + beta_hCaT))) molecules.um-2.s-1, beta_hCaT = (E / (F + exp(((G + Voltage_IO4spM) / H)))), H = -10 1, G = 50 1, F = 1 1, E = 0.19, alpha_hCaT = (A / (B + exp(((C + Voltage_IO4spM) / D)))), D = 8 1, C = 40 1, B = 1 1, A = 0.0025
   in IO4spM
135. D28k_high_d: D28k_high_spine [spine] => (nothing)
   modifier: D28k_high_adjacent_dendrite [adjacent dendrite]
   rate = (0.75 * spineBiochemon * D * (D28k_high_spine - D28k_high_adjacent_dendrite) * (rneck ^ 2.0) / lneck / (rspine ^ 3.0))
   with D = 28 um2.s-1
   in spine
136. CaEGate_h_IO3smM: (nothing) => hCaE_IO3smM [IO3smM]
   rate = (1000.0 * stim * (hCaE_infin - hCaE_IO3smM) / tau_hCaE)
   with hCaE_infin = (alpha_hCaE / (alpha_hCaE + beta_hCaE)) molecules.um-2, tau_hCaE = (10.0 / (q10 * (alpha_hCaE + beta_hCaE))) molecules.um-2.s-1, beta_hCaE = (E / (F + exp(((G + Voltage_IO3smM) / H)))), H = -10 1, G = 42 1, F = 1 1, E = 0.19, alpha_hCaE = (A / (B + exp(((C + Voltage_IO3smM) / D)))), D = 8 1, C = 32 1, B = 1 1, A = 0.0025
   in IO3smM
137. KAGate_h_IO6spM: (nothing) => hKA_IO6spM [IO6spM]
   rate = (1000.0 * stim * (hKA_infin - hKA_IO6spM) / tau_hKA)
   with tau_hKA = (1.0 / (q10 * (alpha_hKA + beta_hKA))) molecules.um-2.s-1, hKA_infin = (alpha_hKA / (alpha_hKA + beta_hKA)) molecules.um-2, beta_hKA = (E / (F + exp(((G + Voltage_IO6spM) / H)))), H = -10 1, G = 13 1, F = 1 1, E = 1.3, alpha_hKA = (A / (B + exp(((C + Voltage_IO6spM) / D)))), D = 8 1, C = 50 1, B = 1 1, A = 0.0175
   in IO6spM
138. KDGate_m_IO2spM: (nothing) => mKD_IO2spM [IO2spM]
   rate = (scaleGate * stim * (mKD_infin - mKD_IO2spM) / tau_mKD)
   with mKD_infin = (alpha_mKD / (alpha_mKD + beta_mKD)) molecules.um-2, tau_mKD = (10.0 / (q10 * (alpha_mKD + beta_mKD))) molecules.um-2.s-1, beta_mKD = (E / (F + exp(((G + Voltage_IO2spM) / H)))), H = 14.5 1, G = 99 1, F = 1 1, E = 35, alpha_mKD = (A / (B + exp(((C + Voltage_IO2spM) / D)))), D = -12.5 1, C = 17 1, B = 1 1, A = 8.5
   in IO2spM
139. CaTGate_h_IO1smM: (nothing) => hCaT_IO1smM [IO1smM]
   rate = (scaleGate * stim * (hCaT_infin - hCaT_IO1smM) / tau_hCaT)
   with hCaT_infin = (alpha_hCaT / (alpha_hCaT + beta_hCaT)) molecules.um-2, tau_hCaT = (1.0 / (q10 * (alpha_hCaT + beta_hCaT))) molecules.um-2.s-1, beta_hCaT = (E / (F + exp(((G + Voltage_IO1smM) / H)))), H = -10 1, G = 50 1, F = 1 1, E = 0.19, alpha_hCaT = (A / (B + exp(((C + Voltage_IO1smM) / D)))), D = 8 1, C = 40 1, B = 1 1, A = 0.0025
   in IO1smM
140. CaTGate_m_IO4spM: (nothing) => mCaT_IO4spM [IO4spM]
   rate = (1000.0 * stim * (mCaT_infin - mCaT_IO4spM) / tau_mCaT)
   with mCaT_infin = (alpha_mCaT / (alpha_mCaT + beta_mCaT)) molecules.um-2, tau_mCaT = (1.0 / (q10 * (alpha_mCaT + beta_mCaT))) molecules.um-2.s-1, alpha_mCaT = (A / (B + exp(((C + Voltage_IO4spM) / D)))), D = -8 1, C = 21 1, B = 1 1, A = 2.6, beta_mCaT = (E / (F + exp(((G + Voltage_IO4spM) / H)))), H = 4 1, G = 40 1, F = 1 1, E = 0.18
   in IO4spM
141. CaD28k_med: D28k_spine [spine] + Ca_spine [spine] <=> D28kB_spine [spine]
   rate = (((Kf * D28k_spine) * Ca_spine) - (Kr * D28kB_spine))
   with Kf = (43.5 * spineBiochemon) s-1.uM-1, Kr = (35.8 * spineBiochemon) s-1
   in spine
142. D28kB_high_d: D28kB_high_spine [spine] => (nothing)
   modifier: D28kB_high_adjacent_dendrite [adjacent dendrite] (lowers the rate)
   rate = (0.75 * spineBiochemon * D * (D28kB_high_spine - D28kB_high_adjacent_dendrite) * (rneck ^ 2.0) / lneck / (rspine ^ 3.0))
   with D = 28 um2.s-1
   in spine
143. KhhGate_m_smoothdistdenlong: (nothing) => mKhh_smDlongM [smDlongM]
   rate = (1000.0 * stim * (mKhh_infin - mKhh_smDlongM) / tau_mKhh)
   with tau_mKhh = (1.0 / (q10 * (alpha_mKhh + beta_mKhh))) molecules.um-2.s-1, mKhh_infin = (alpha_mKhh / (alpha_mKhh + beta_mKhh)) molecules.um-2, beta_mKhh = (0.125 * exp( - (0.0125 * (65.0 + Voltage_smDlongM)))), alpha_mKhh = (0.01 * ((10.0 * (abs( - (0.1 * (55.0 + Voltage_smDlongM))) < 1.0E-6) * (1.0 + (0.05 * (55.0 + Voltage_smDlongM)))) - ((abs( - (0.1 * (55.0 + Voltage_smDlongM))) > 1.0E-6) * (55.0 + Voltage_smDlongM) / ( - 1.0 + exp( - (0.1 * (55.0 + Voltage_smDlongM)))))))
   in smDlongM
144. KAGate_m_spine: (nothing) => mKA_SM [SM]
   rate = ((mKA_infin - mKA_SM) / tau_mKA)
   with mKA_infin = (alpha_mKA / (alpha_mKA + beta_mKA)) molecules.um-2, tau_mKA = (1.0 / (scaletau * q10 * (alpha_mKA + beta_mKA))), beta_mKA = (E / (F + exp(((G + v_SM) / H)))), H = 4 1, G = 30 1, F = 1 1, E = 0.49, alpha_mKA = (A / (B + exp(((C + v_SM) / D)))), D = -12 1, C = 27 1, B = 1 1, A = 1.4
   in SM
145. K23Gate_z_IO5spM: (nothing) => zK23_IO5spM [IO5spM]
   modifier: Ca_shell_IO5sp [IO5sp]
   rate = (1000.0 * stim * (zK23_infin - zK23_IO5spM) / tau_zK23)
   with zK23_infin = (1.0 / (1.0 + alpha_zK23)) molecules.um-2, alpha_zK23 = (20.0 / Ca_shell_IO5sp) 1.0E-12 m2.item-1
   in IO5spM
146. CaEGate_m_spine: (nothing) => mCaE_SM [SM]
   rate = (1000.0 * spineElectrophysiolon * stim * (mCaE_infin - mCaE_SM) / tau_mCaE)
   with mCaE_infin = (alpha_mCaE / (alpha_mCaE + beta_mCaE)) molecules.um-2, tau_mCaE = (4.0 / (q10 * (alpha_mCaE + beta_mCaE))) molecules.um-2.s-1, beta_mCaE = (E / (F + exp(((G + v_SM) / H)))), H = 4 1, G = 26 1, F = 1 1, E = 0.18, alpha_mCaE = (A / (B + exp(((C + v_SM) / D)))), D = -8 1, C = 7 1, B = 1 1, A = 2.6
   in SM
147. CaEGate_m_adjden: (nothing) => mCaE_AM [AM]
   rate = (1000.0 * stim * (mCaE_infin - mCaE_AM) / tau_mCaE)
   with mCaE_infin = (alpha_mCaE / (alpha_mCaE + beta_mCaE)) molecules.um-2, tau_mCaE = (4.0 / (q10 * (alpha_mCaE + beta_mCaE))) molecules.um-2.s-1, beta_mCaE = (E / (F + exp(((G + v_AM) / H)))), H = 4 1, G = 26 1, F = 1 1, E = 0.18, alpha_mCaE = (A / (B + exp(((C + v_AM) / D)))), D = -8 1, C = 7 1, B = 1 1, A = 2.6
   in AM
148. CaEGate_m_maindend: (nothing) => mCaE_MM [MM]
   rate = (1000.0 * stim * (mCaE_infin - mCaE_MM) / tau_mCaE)
   with mCaE_infin = (alpha_mCaE / (alpha_mCaE + beta_mCaE)) molecules.um-2, tau_mCaE = (4.0 / (q10 * (alpha_mCaE + beta_mCaE))) molecules.um-2.s-1, beta_mCaE = (E / (F + exp(((G + v_MM) / H)))), H = 4 1, G = 26 1, F = 1 1, E = 0.18, alpha_mCaE = (A / (B + exp(((C + v_MM) / D)))), D = -8 1, C = 7 1, B = 1 1, A = 2.6
   in MM
149. CaTGate_h_smoothdistdenlong: (nothing) => hCaT_smDlongM [smDlongM]
   rate = (1000.0 * stim * (hCaT_infin - hCaT_smDlongM) / tau_hCaT)
   with hCaT_infin = (alpha_hCaT / (alpha_hCaT + beta_hCaT)) molecules.um-2, tau_hCaT = (1.0 / (q10 * (alpha_hCaT + beta_hCaT))) molecules.um-2.s-1, beta_hCaT = (E / (F + exp(((G + Voltage_smDlongM) / H)))), H = -10 1, G = 50 1, F = 1 1, E = 0.19, alpha_hCaT = (A / (B + exp(((C + Voltage_smDlongM) / D)))), D = 8 1, C = 40 1, B = 1 1, A = 0.0025
   in smDlongM
150. CaEGate_m_smoothdistdenlong: (nothing) => mCaE_smDlongM [smDlongM]
   rate = (1000.0 * stim * (mCaE_infin - mCaE_smDlongM) / tau_mCaE)
   with mCaE_infin = (alpha_mCaE / (alpha_mCaE + beta_mCaE)) molecules.um-2, tau_mCaE = (4.0 / (q10 * (alpha_mCaE + beta_mCaE))) molecules.um-2.s-1, beta_mCaE = (E / (F + exp(((G + Voltage_smDlongM) / H)))), H = 4 1, G = 26 1, F = 1 1, E = 0.18, alpha_mCaE = (A / (B + exp(((C + Voltage_smDlongM) / D)))), D = -8 1, C = 7 1, B = 1 1, A = 2.6
   in smDlongM
151. CaP2Gate_m_IO3spM: (nothing) => mCaP2_IO3spM [IO3spM]
   rate = (1000.0 * stim * (mCaP2_infin - mCaP2_IO3spM) / tau_mCaP2)
   with mCaP2_infin = (alpha_mCaP2 / (alpha_mCaP2 + beta_mCaP2)) molecules.um-2, tau_mCaP2 = (1.0 / (q10 * (alpha_mCaP2 + beta_mCaP2))) molecules.um-2.s-1, beta_mCaP2 = (E / (F + exp(((G + Voltage_IO3spM) / H)))), H = 14.5 1, G = 74 1, F = 1 1, E = 35, alpha_mCaP2 = (A / (B + exp(((C + Voltage_IO3spM) / D)))), D = -12.5 1, C = -8 1, B = 1 1, A = 8.5
   in IO3spM
152. CalciumBuffering_adjacent_dendrite: (nothing) => Ca_shell_adjacent_dendrite [adjacent dendrite]
   rate = (bufferon * (Ca_inf - Ca_shell_adjacent_dendrite) / taur)
   in adjacent dendrite
153. CaP2Gate_m_maindend: (nothing) => mCaP2_MM [MM]
   rate = (1000.0 * stim * (mCaP2_infin - mCaP2_MM) / tau_mCaP2)
   with mCaP2_infin = (alpha_mCaP2 / (alpha_mCaP2 + beta_mCaP2)) molecules.um-2, tau_mCaP2 = (1.0 / (q10 * (alpha_mCaP2 + beta_mCaP2))), beta_mCaP2 = (E / (F + exp(((G + v_MM) / H)))), H = 14.5 1, G = 74 1, F = 1 1, E = 35, alpha_mCaP2 = (A / (B + exp(((C + v_MM) / D)))), D = -12.5 1, C = -8 1, B = 1 1, A = 8.5
   in MM
154. KAGate_m_IO1smM: (nothing) => mKA_IO1smM [IO1smM]
   rate = (scaleGate * stim * (mKA_infin - mKA_IO1smM) / tau_mKA)
   with mKA_infin = (alpha_mKA / (alpha_mKA + beta_mKA)) molecules.um-2, tau_mKA = (1.0 / (q10 * (alpha_mKA + beta_mKA))) molecules.um-2.s-1, beta_mKA = (E / (F + exp(((G + Voltage_IO1smM) / H)))), H = 4 1, G = 30 1, F = 1 1, E = 0.49, alpha_mKA = (A / (B + exp(((C + Voltage_IO1smM) / D)))), D = -12 1, C = 27 1, B = 1 1, A = 1.4
   in IO1smM
155. KC3Gate_z_smoothdistdenlong: (nothing) => zKC3_smDlongM [smDlongM]
   modifiers: Ca_shell_smooth_distal_dendrite_long [smooth distal dendrite long], Ca_smooth_distal_dendrite_long [smooth distal dendrite long]
   rate = (1000.0 * stim * (zKC3_infin - zKC3_smDlongM) / tau_zKC3)
   with zKC3_infin = (1.0 / (1.0 + alpha_zKC3)) molecules.um-2, alpha_zKC3 = (400.0 / (Ca_shell_smooth_distal_dendrite_long + Ca_smooth_distal_dendrite_long - Ca_basal)) 1.0E-12 m2.item-1
   in smDlongM
156. CalciumBuffering_UC1b1sm: (nothing) => Ca_shell_IO4sp [IO4sp]
   rate = (bufferon * (Ca_inf - Ca_shell_IO4sp) / taur)
   in IO4sp
157. CaEGate_h_IO6spM: (nothing) => hCaE_IO6spM [IO6spM]
   rate = (1000.0 * stim * (hCaE_infin - hCaE_IO6spM) / tau_hCaE)
   with hCaE_infin = (alpha_hCaE / (alpha_hCaE + beta_hCaE)) molecules.um-2, tau_hCaE = (10.0 / (q10 * (alpha_hCaE + beta_hCaE))) molecules.um-2.s-1, beta_hCaE = (E / (F + exp(((G + Voltage_IO6spM) / H)))), H = -10 1, G = 42 1, F = 1 1, E = 0.19, alpha_hCaE = (A / (B + exp(((C + Voltage_IO6spM) / D)))), D = 8 1, C = 32 1, B = 1 1, A = 0.0025
   in IO6spM

This is Brown et al 2010 Purkinje MultiCompartmental Combined Biochem and Electrophysiol (Virtual Cell model).



cloned from '...................SherryAnn_Journal' owned by user anu
cloned from 'SherryAnn_Journal' owned by user Brown
This is the PPR Model, a simplified model of the cerebellar Purkinje neuron that combines electrophysiology with detailed biochemistry. This model accompanies the 2010 manuscript entitled "Virtual NEURON: a Strategy For Merged Biochemical and Electrophysiological Modeling" by Sherry-Ann Brown, Ion Moraru, James Schaff, and Leslie M. Loew.

The PPR model developed in NEURON can be accessed in ModelDb (http://senselab.med.yale.edu/ModelDb/) by searching for the authors. 

Compartment mapping to manuscript description in Figure 1b:

i - soma
ii - maindendite
iii - smoothdistaldendriteshort
iv - smoothdistaldendritelong
v - spinydistaldendrite
vi - adjacentdendrite
vii - spine
viii - IO1smoooth
ix - IO1spiny
x - IO2smooth
xi - IO2spiny
xii - IO3smooth
xiii - IO3spiny
xiv - IO4smooth
xv - IO4spiny
xvi - IO5spiny
xvii - IO6spiny (part 3 of 8)